COL11A1: pathway-derived functional interactions
Reactome functional interaction network. Organism: Homo sapiens.

COL11A1 acts on [catalysis, same complex] FYN.
COL11A1 is acted on by [activation, catalysis] PCOLCE.
COL11A1 is acted on by [activation] PCOLCE2.
COL11A1 is acted on by [catalysis, same complex, shared input] PTK2, PTK2B.
COL11A1 is acted on by [catalysis] ADAMTS14, ADAMTS2, ADAMTS3, BMP1, CRTAP, P3H1, PPIB, TLL1.
COL11A1 is functionally linked, without direction, to [same complex, shared input] ACTB, ACTBL2, ACTG1, ACTN1, ACTN2, ACTN4, CAV1, COL11A2, COL2A1, DMBT1, FLNA, FLNB, ITGA1, ITGA10, ITGA11, ITGA2, ITGA2B, ITGA3, ITGA4, ITGA5, ITGA6, ITGA7, ITGA8, ITGA9, ITGAD, ITGAE, ITGAL, ITGAM, ITGAV, ITGAX, ITGB1, ITGB2, ITGB4, ITGB5, ITGB6, ITGB7, ITGB8, ITGBL1, SERPINH1, VCL.
COL11A1 is functionally linked, without direction, to [same complex] FN1, LAMA1, LAMA2, LAMA3, LAMA4, LAMA5, LAMB1, LAMB2, LAMB3, LAMB4, LAMC1, LAMC2, LAMC3, NTN4.
COL11A1 is functionally linked, without direction, to [shared input] LIMS1, PARVA, PARVB.